a 5'-end (5'-triphosphoguanosine)-adenylyl-adenylyl-cytidylyl-adenosine in mRNA + S-adenosyl-L-methionine = a 5'-end (5'-triphosphoguanosine)-(2'-O-methyladenylyl)-adenylyl-cytidylyl-adenosine in mRNA + S-adenosyl-L-homocysteine + H(+)
Rhea reaction RHEA:65380

Participants:
- a 5'-end (5'-triphosphoguanosine)-adenylyl-adenylyl-cytidylyl-adenosine in mRNA: GENERIC:16797; reactive part G5'ppp5'AACA-mRNA (CHEBI:156484)
- S-adenosyl-L-methionine [S-adenosyl-L-methionine zwitterion]: CHEBI:59789; formula C15H23N6O5S, charge 1; SMILES C[S+](CC[C@H]([NH3+])C(=O)[O-])C[C@H]1O[C@@H](n2cnc3c(N)ncnc32)[C@H](O)[C@@H]1O
- a 5'-end (5'-triphosphoguanosine)-(2'-O-methyladenylyl)-adenylyl-cytidylyl-adenosine in mRNA: GENERIC:16801; reactive part G5'ppp5'm(2')AACA-mRNA (CHEBI:156482)
- S-adenosyl-L-homocysteine [S-adenosyl-L-homocysteine zwitterion]: CHEBI:57856; formula C14H20N6O5S, charge 0; SMILES Nc1ncnc2c1ncn2[C@@H]1O[C@H](CSCC[C@H]([NH3+])C(=O)[O-])[C@@H](O)[C@H]1O
- H(+) [hydron]: CHEBI:15378; formula H, charge 1; SMILES [H+]
Reaction SMILES (left to right): *[C@H]1[C@@H](O)[C@H](N2/C=N\C3=C2N=CN=C3N)O[C@@H]1COP(=O)([O-])O[C@H]1[C@@H](O)[C@H](N2C=C(C)C(=O)NC2=O)O[C@@H]1COP(=O)([O-])O[C@H]1[C@@H](O)[C@H](N2/C=N\C3=C2N=CN=C3N)O[C@@H]1COP(=O)([O-])O[C@H]1[C@@H](O)[C@H](N2/C=N\C3=C2N=CN=C3N)O[C@@H]1COP(=O)([O-])OP(=O)([O-])OP(=O)([O-])OC[C@H]1O[C@@H](N2C=NC3=C2N=C(N)NC3=O)[C@H](O)[C@@H]1O.C[S+](CC[C@H]([NH3+])C(=O)[O-])C[C@H]1O[C@@H](N2C=NC3=C2N=CN=C3N)[C@H](O)[C@@H]1O>>*[C@H]1[C@@H](O)[C@H](N2/C=N\C3=C2N=CN=C3N)O[C@@H]1COP(=O)([O-])O[C@H]1[C@@H](O)[C@H](N2C=C(C)C(=O)NC2=O)O[C@@H]1COP(=O)([O-])O[C@H]1[C@@H](O)[C@H](N2/C=N\C3=C2N=CN=C3N)O[C@@H]1COP(=O)([O-])O[C@H]1[C@@H](OC)[C@H](N2/C=N\C3=C2N=CN=C3N)O[C@@H]1COP(=O)([O-])OP(=O)([O-])OP(=O)([O-])OC[C@H]1O[C@@H](N2C=NC3=C2N=C(N)NC3=O)[C@H](O)[C@@H]1O.NC1=NC=NC2=C1N=CN2[C@@H]1O[C@H](CSCC[C@H]([NH3+])C(=O)[O-])[C@@H](O)[C@H]1O.[H+]
Status: approved, chemically balanced.
Gene Ontology function: GO:0062105 RNA 2'-O-methyltransferase activity
Comment: RHEA:65380 part of RHEA:65376
Specific form of: a ribonucleotide in RNA + S-adenosyl-L-methionine = a 2'-O-methylribonucleotide in RNA + S-adenosyl-L-homocysteine + H(+) (RHEA:58956)

Enzymes curated in Swiss-Prot (80 proteins, 80 organisms):
- Human metapneumovirus (strain CAN97-83) (HMPV): L, RNA-directed RNA polymerase L (Q6WB93; experimental; PMID:25056882)
- Human respiratory syncytial virus A (strain A2): L, RNA-directed RNA polymerase L (P28887; experimental; PMID:33956914)
- Sendai virus (strain Fushimi) (SeV): L, RNA-directed RNA polymerase L (Q06996; experimental; PMID:20609457)
- Sendai virus (strain Z) (SeV) (Sendai virus (strain HVJ)): L, RNA-directed RNA polymerase L (P06447; experimental; PMID:15574411)
- Sudan ebolavirus (strain Human/Uganda/Gulu/2000) (SEBOV) (Sudan Ebola virus): L, RNA-directed RNA polymerase L (Q5XX01; experimental; PMID:33503246)
- Vesicular stomatitis Indiana virus (strain San Juan) (VSIV): L, RNA-directed RNA polymerase L (P03523; experimental; PMID:16227259, PMID:19710136, PMID:201777)
- Australian bat lyssavirus (isolate Bat/AUS/1996) (ABLV): L, Large structural protein (Q9QSP0; by similarity)
- Australian bat lyssavirus (isolate Human/AUS/1998) (ABLV): L, Large structural protein (Q8JTG9; by similarity)
- Avian metapneumovirus (isolate Canada goose/Minnesota/15a/2001) (AMPV): L, RNA-directed RNA polymerase L (Q2Y2L8; by similarity)
- Bovine ephemeral fever virus (strain BB7721) (BEFV): L, RNA-directed RNA polymerase L (Q9E784; by similarity)
- Bovine respiratory syncytial virus (strain A51908) (BRS): L, RNA-directed RNA polymerase L (O91940; by similarity)
- Canine distemper virus (strain Onderstepoort) (CDV) (Canine morbillivirus): L, RNA-directed RNA polymerase L (P24658; by similarity)
- Chandipura virus (strain I653514) (CHPV): L, RNA-directed RNA polymerase L (P13179; by similarity)
- Drosophila melanogaster sigma virus (isolate Drosophila/USA/AP30/2005) (DMelSV): L, RNA-directed RNA polymerase L (C6S3N3; by similarity)
- European bat lyssavirus 1 (strain Bat/Germany/RV9/1968) (EBLV1): L, RNA-directed RNA polymerase L (A4UHQ2; by similarity)
- European bat lyssavirus 2 (strain Human/Scotland/RV1333/2002) (EBLV2): L, RNA-directed RNA polymerase L (A4UHQ7; by similarity)
- Hendra virus (isolate Horse/Autralia/Hendra/1994): L, RNA-directed RNA polymerase L (O89344; by similarity)
- Hirame rhabdovirus (strain Korea/CA 9703/1997) (HIRRV): L, RNA-directed RNA polymerase L (Q77SJ8; by similarity)
- Human parainfluenza 2 virus (strain Toshiba) (HPIV-2): L, RNA-directed RNA polymerase L (P26676; by similarity)
- Human parainfluenza 3 virus (strain Wash/47885/57) (HPIV-3) (Human parainfluenza 3 virus (strain NIH 47885)): L, RNA-directed RNA polymerase L (P12577; by similarity)
- Human respiratory syncytial virus: L, RNA-directed RNA polymerase L (Q9IWW8; by similarity)
- Human respiratory syncytial virus B (strain B1): L, RNA-directed RNA polymerase L (O36635; by similarity)
- Infectious hematopoietic necrosis virus (strain Oregon69) (IHNV): L, RNA-directed RNA polymerase L (Q82707; by similarity)
- Infectious hematopoietic necrosis virus (strain WRAC) (IHNV): L, RNA-directed RNA polymerase L (Q82685; by similarity)
- Isfahan virus (ISFV): L, RNA-directed RNA polymerase L (Q5K2K3; by similarity)
- Lake Victoria marburgvirus (strain Angola/2005) (MARV): L, RNA-directed RNA polymerase L (Q1PD54; by similarity)
- Lake Victoria marburgvirus (strain Musoke-80) (MARV) (Marburg virus (strain Kenya/Musoke/1980)): L, RNA-directed RNA polymerase L (P31352; by similarity)
- Lake Victoria marburgvirus (strain Ozolin-75) (MARV) (Marburg virus (strain South Africa/Ozolin/1975)): L, RNA-directed RNA polymerase L (Q6UY63; by similarity)
- Lake Victoria marburgvirus (strain Popp-67) (MARV) (Marburg virus (strain West Germany/Popp/1967)): L, RNA-directed RNA polymerase L (P35262; by similarity)
- Lake Victoria marburgvirus (strain Ravn-87) (MARV) (Marburg virus (strain Kenya/Ravn/1987)): L, RNA-directed RNA polymerase L (Q1PDC4; by similarity)
- Lettuce big-vein associated virus (isolate Japan/Kagawa) (LBVaV): L, RNA-directed RNA polymerase L (Q8B0U2; by similarity)
- Lettuce necrotic yellows virus (isolate 318) (LNYV): L, RNA-directed RNA polymerase L (Q4W382; by similarity)
- Maize mosaic virus (isolate Maize/United States/Reed/2005) (MMV): L, RNA-directed RNA polymerase L (Q6E0W6; by similarity)
- Measles virus (strain Edmonston) (MeV) (Subacute sclerose panencephalitis virus): L, RNA-directed RNA polymerase L (P12576; by similarity)
- Measles virus (strain Edmonston-AIK-C vaccine) (MeV) (Subacute sclerose panencephalitis virus): L, RNA-directed RNA polymerase L (P35975; by similarity)
- Measles virus (strain Ichinose-B95a) (MeV) (Subacute sclerose panencephalitis virus): L, RNA-directed RNA polymerase L (Q9WMB3; by similarity)
- Mokola virus (MOKV): L, Large structural protein (P0C568; by similarity)
- Mumps virus genotype A (strain Jeryl-Lynn) (MuV): L, RNA-directed RNA polymerase L (C0JJA4; by similarity)
- Mumps virus genotype B (strain Miyahara vaccine) (MuV): L, RNA-directed RNA polymerase L (P30929; by similarity)
- Mumps virus genotype N (strain L-Zagreb vaccine) (MuV): L, RNA-directed RNA polymerase L (Q5SC50; by similarity)
- Murine pneumonia virus (strain 15) (MPV): L, RNA-directed RNA polymerase L (Q50EW2; by similarity)
- Newcastle disease virus (strain Beaudette C/45) (NDV): L, RNA-directed RNA polymerase L (P11205; by similarity)
- Newcastle disease virus (strain Chicken/United States/B1/48) (NDV): L, RNA-directed RNA polymerase L (Q9DLD3; by similarity)
- Nipah virus: L, RNA-directed RNA polymerase L (Q997F0; by similarity)
- Parainfluenza virus 5 (strain 21004-WR) (PIV5) (Simian virus 5): L, RNA-directed RNA polymerase L (Q03396; by similarity)
- Parainfluenza virus 5 (strain W3) (PIV5) (Simian virus 5): L, RNA-directed RNA polymerase L (Q88434; by similarity)
- Phocine distemper virus (PDV): L, RNA-directed RNA polymerase L (P35946; by similarity)
- Rabies virus (strain China/DRV) (RABV): L, Large structural protein (Q0GBX5; by similarity)
- Rabies virus (strain China/MRV) (RABV): L, Large structural protein (Q0GBY0; by similarity)
- Rabies virus (strain ERA) (RABV): L, Large structural protein (A3F5L9; by similarity)
- Rabies virus (strain HEP-Flury) (RABV): L, Large structural protein (Q8B6J5; by similarity)
- Rabies virus (strain India) (RABV): L, Large structural protein (A3RM23; by similarity)
- Rabies virus (strain Nishigahara RCEH) (RABV): L, Large structural protein (Q9IPJ5; by similarity)
- Rabies virus (strain PM1503/AVO1) (RABV): L, Large structural protein (Q4F8Z9; by similarity)
- Rabies virus (strain Pasteur vaccins / PV) (RABV): L, Large structural protein (P11213; by similarity)
- Rabies virus (strain SAD B19) (RABV): L, Large structural protein (P16289; by similarity)
- Rabies virus (strain silver-haired bat-associated) (RABV) (SHBRV): L, Large structural protein (Q66T60; by similarity)
- Reston ebolavirus (strain Philippines-96) (REBOV) (Reston Ebola virus): L, RNA-directed RNA polymerase L (Q91DD4; by similarity)
- Reston ebolavirus (strain Reston-89) (REBOV) (Reston Ebola virus): L, RNA-directed RNA polymerase L (Q8JPX5; by similarity)
- Rice yellow stunt virus (RYSV) (Rice transitory yellowing virus): L, RNA-directed RNA polymerase L (O10378; by similarity)
- Rinderpest virus (strain RBOK) (RDV): L, RNA-directed RNA polymerase L (P41357; by similarity)
- Sendai virus (strain Enders) (SeV): L, RNA-directed RNA polymerase L (P06829; by similarity)
- Sendai virus (strain Hamamatsu) (SeV): L, RNA-directed RNA polymerase L (Q9DUD8; by similarity)
- Sendai virus (strain Ohita) (SeV): L, RNA-directed RNA polymerase L (O55528; by similarity)
- Simian virus 41 (SV41): L, RNA-directed RNA polymerase L (P35341; by similarity)
- Snakehead rhabdovirus (SHRV): L, RNA-directed RNA polymerase L (Q9QJT4; by similarity)
- Sonchus yellow net virus (SYNV): L, RNA-directed RNA polymerase L (P31332; by similarity)
- Spring viremia of carp virus (Rhabdovirus carpia): L, RNA-directed RNA polymerase L (Q91DR9; by similarity)
- Sudan ebolavirus (strain Maleo-79) (SEBOV) (Sudan Ebola virus): L, RNA-directed RNA polymerase L (Q66802; by similarity)
- Taro vein chlorosis virus (TAVCV): L, RNA-directed RNA polymerase L (Q5GA85; by similarity)
- Tibrogargan virus (strain CS132) (TIBV): L, RNA-directed RNA polymerase L (D8V078; by similarity)
- Tupaia virus (isolate Tupaia/Thailand/-/1986) (TUPV): L, RNA-directed RNA polymerase L (Q4VKV2; by similarity)
- Vesicular stomatitis Indiana virus (strain 85CLB South America) (VSIV): L, RNA-directed RNA polymerase L (Q8B0H5; by similarity)
- Vesicular stomatitis Indiana virus (strain 94GUB Central America) (VSIV): L, RNA-directed RNA polymerase L (Q8B0H0; by similarity)
- Vesicular stomatitis Indiana virus (strain 98COE North America) (VSIV): L, RNA-directed RNA polymerase L (Q8B0I0; by similarity)
- Vesicular stomatitis Indiana virus (strain Mudd-Summers) (VSIV): L, RNA-directed RNA polymerase L (Q98776; by similarity)
- Vesicular stomatitis New Jersey virus (strain Hazelhurst subtype Hazelhurst) (VSNJV): L, RNA-directed RNA polymerase L (P13615; by similarity)
- Vesicular stomatitis New Jersey virus (strain Ogden subtype Concan) (VSNJV): L, RNA-directed RNA polymerase L (P16379; by similarity)
- Zaire ebolavirus (strain Kikwit-95) (ZEBOV) (Zaire Ebola virus): L, RNA-directed RNA polymerase L (Q6V1Q2; by similarity)
- Zaire ebolavirus (strain Mayinga-76) (ZEBOV) (Zaire Ebola virus): L, RNA-directed RNA polymerase L (Q05318; by similarity)

Literature: PMID:19710136
